Organism: Methylobacterium nodulans (strain LMG 21967 / CNCM I-2342 / ORS 2060)

Sub-pathway: riboflavin from 2-hydroxy-3-oxobutyl phosphate and 5-amino-6-(D-ribitylamino)uracil
Step 1 of 2: 6,7-dimethyl-8-ribityllumazine synthase, gene ribH (Mnod_7539), UniProt B8IPI3, EC 2.5.1.78
  (2S)-2-hydroxy-3-oxobutyl phosphate + 5-amino-6-(D-ribitylamino)uracil = 6,7-dimethyl-8-(1-D-ribityl)lumazine + phosphate + 2 H2O + H(+) [RHEA:26152]
  Evidence for the pathway: by sequence model

Pathway: riboflavin biosynthesis (cofactor biosynthesis) in Methylobacterium nodulans (strain LMG 21967 / CNCM I-2342 / ORS 2060).
